IFI16 (interferon, gamma-inducible protein 16)
Signalling relations curated in SPIKE. Organism: Homo sapiens.

- Interacts with: AR (IP) [PMID 16494870]; ID1 [PMID 11940648]; TP53 (IP) [PMID 16713569]; TPR (IP) [PMID 12513910]; ID3 [PMID 11940648]; ID2 [PMID 11940648]